Drug: Trimetoquinol hydrochloride hydrate (JP19)
KEGG drug D05037
Also called: Tretoquinol hydrate; Caluyon (TN)

## Properties
Formula: C19H23NO5. HCl. H2O
Exact mass: 399.1449
Mol weight: 399.86

## Efficacy
Bronchodilator, beta2-Adrenergic receptor agonist

## Targets
ADRB2

## Pathways of the targets
Calcium signaling pathway (hsa04020)
cAMP signaling pathway (hsa04024)
Neuroactive ligand-receptor interaction (hsa04080)

## Class
Cardiovascular agent
DG01456  Adrenergic receptor agonist
DG01455  beta-Adrenergic receptor agonist
DG01452  beta2-Adrenergic receptor agonist

## Classification
Anatomical Therapeutic Chemical (ATC) classification > R RESPIRATORY SYSTEM > R03 DRUGS FOR OBSTRUCTIVE AIRWAY DISEASES > R03A ADRENERGICS, INHALANTS > R03AC Selective beta-2-adrenoreceptor agonists > R03AC09 Tretoquinol
Anatomical Therapeutic Chemical (ATC) classification > R RESPIRATORY SYSTEM > R03 DRUGS FOR OBSTRUCTIVE AIRWAY DISEASES > R03C ADRENERGICS FOR SYSTEMIC USE > R03CC Selective beta-2-adrenoreceptor agonists > R03CC09 Tretoquinol
Therapeutic category of drugs in Japan > 2  Agents affecting individual organs > 22  Respiratory organ agents > 225  Bronchodilators > 2259  Others
Classification of Japanese OTC drugs > Agents for respiratory organs > 26 Antitussives and expectorants
Risk category of Japanese OTC drugs > Second-class OTC drugs > Inorganic and organic chemicals > Trimetoquinol
Drug groups > Cardiovascular agent > DG01456  Adrenergic receptor agonist > DG01455  beta-Adrenergic receptor agonist > DG01452  beta2-Adrenergic receptor agonist > DG01049  Tretoquinol
Target-based classification of drugs > G Protein-coupled receptors > Rhodopsin family > Adrenaline > ADRB2
Drugs listed in the Japanese Pharmacopoeia > Chemicals

## Comment
Therapeutic category: 2259
ATC code: R03AC09 R03CC09
Chemical structure group: DG01049
Product (DG01049): D05037<JP>

## Cross-references
PubChem: 47206764
LigandBox: D05037
